Organism: Candida parapsilosis CDC317
Source: YEASTRACT+
Targets: 56 genes: 0 with DNA binding evidence, 56 with expression evidence, 0 with both
Sign: positive means that the factor raises the gene's expression

RT-PCR - wt vs TF mutant (indirect evidence; PMID 29564399). Strain CDC317. Condition: YNB+glucose+ammonium sulfate. Genes negatively regulated (15):
ARG5,6, CPA2, CPAR2_102340, CPAR2_102760, CPAR2_106430, CPAR2_209740, CPAR2_213920, CPAR2_501870, CPAR2_502250, MDR1B, CPAR2_700610, CPAR2_703790, CPAR2_704070, CPAR2_805780, CPAR2_805950

RT-PCR - wt vs TF mutant (indirect evidence; PMID 29564399). Strain CDC317. Condition: YNB+glucose+ammonium sulfate. Genes positively regulated (41):
AOX2, CPAR2_100820, CPAR2_101170, CPAR2_101680, CPAR2_105520, CPAR2_105530, CPAR2_106970, CPAR2_108220, CPAR2_201290, CPAR2_203610, CPAR2_203730, CPAR2_204270, CPAR2_204700, CPAR2_206910, CPAR2_207830, CPAR2_208020, CPAR2_209220, CPAR2_209330, CPAR2_210500, CPAR2_210510, CPAR2_210630, CPAR2_212860, CPAR2_213060, CPAR2_213530, CPAR2_400790,
CPAR2_402700, CPAR2_404240, CPAR2_700090, CPAR2_700920, CPAR2_800230, CPAR2_803450, CPAR2_803590, CPAR2_808020, DAC1, GAL1, GAL102, GAL7, GAP2, PDC11, PTR2, SADH

Regulon: DAL81 regulon
Systematic name: CPAR2_800890
